Relations of Homo sapiens TMEM121B in Comparative Toxicogenomics Database, through Pathway Commons
Gene-to-gene relations here were derived automatically, often by joining two papers through a shared chemical. They need not mean that one gene acts on the other.

TMEM121B has its expression controlled by ESR2 [PMID 20160136, 20404318]; NCOA2 [PMID 20160136]; NOG [PMID 27188386].
TMEM121B has its state changed by ADIPOQ [PMID 17962382, 19081562, 20404318]; AKR1C3 [PMID 17962382, 19010312, 20036328, 20404318]; BMP15 [PMID 17962382, 20404318, 22366471]; BMP2 [PMID 17962382, 20404318, 23313114]; CGA [PMID 17962382, 19501113, 20378682, 20404318, 22451503]; CGB3 [PMID 8263139, 17962382, 18191855, 19368227, 20130263, 20404318 and 3 more]; CGB5 [PMID 8263139, 17962382, 18191855, 19368227, 20130263, 20404318 and 3 more]; CGB8 [PMID 8263139, 17962382, 18191855, 19368227, 20130263, 20404318 and 3 more]; COMT [PMID 15288375, 17962382, 20404318]; CYP19A1 [PMID 9435150, 16024248, 16030167, 16054388, 16569475, 17962382 and 5 more]; CYP1A1 [PMID 17962382, 20404318, 31374317]; CYP2C19 [PMID 9714305, 17962382, 20404318]; ESR1 [PMID 16061840, 17962382, 20404318]; ESR2 [PMID 17962382]; ESRRA [PMID 17962382, 20351196, 20404318]; FGF8 [PMID 17962382, 20404318]; FGF9 [PMID 17962382, 20404318, 22798350]; FSHB [PMID 8263139, 17028438, 17962382, 18535249, 19081562, 19501113 and 13 more]; GDF9 [PMID 17962382, 20404318, 22366471]; HSD17B1 [PMID 16054388, 17962382, 18855374, 20404318]; HSD17B12 [PMID 16166196, 17280614, 17641292, 17962382, 20404318]; HSD17B2 [PMID 16054388, 17962382, 20404318]; HSD17B4 [PMID 16054388, 17962382, 20404318]; HSD17B7 [PMID 16054388, 17962382, 20404318]; IGF1 [PMID 17656051, 17962382, 19081562, 20404318, 21239528, 21315524 and 3 more].
TMEM121B has its state changed by IGF2 [PMID 17962382, 20404318, 24055520]; LHB [PMID 8263139, 17962382, 19394185, 20404318, 23433069]; NAMPT [PMID 17962382, 20404318, 23315983]; PRL [PMID 2943108, 12650681, 17962382, 20404318]; SULT1E1 [PMID 17962382, 20404318]; TGFB1 [PMID 17962382, 18635743, 20404318]; TNF [PMID 16030167, 17962382, 20404318].
TMEM121B is affected by 17beta-estradiol [PMID 17962382, 20404318, 22217510]; 3,3'-diindolylmethane [PMID 20160136]; CGP 52608 [PMID 28238834]; S-(1,2-dichlorovinyl)-L-cysteine [PMID 35811015]; aflatoxin B1 [PMID 27153756]; aristolochic acid A [PMID 33212167]; arsenite(3-) [PMID 23974009]; benzo[a]pyrene [PMID 27901495]; butanal [PMID 26079696]; calcitriol [PMID 21592394]; dorsomorphin [PMID 27188386]; lipopolysaccharide [PMID 35811015]; norethisterone acetate [PMID 22217510]; pentanal [PMID 26079696]; perfluorooctanoic acid [PMID 36326898]; phenylmercury acetate [PMID 26272509, 27188386]; sunitinib [PMID 31533062]; tamoxifen [PMID 17962382]; testosterone [PMID 21592394]; trichostatin A [PMID 24935251]; valproic acid [PMID 26272509, 27188386, 29154799].
TMEM121B is in a complex with DHRS9; ESR1; ESR2; NCOA1; NCOA2; NCOA3; RORA.